Curated chemical-gene interactions, Comparative Toxicogenomics Database
Organism: Mus musculus

Effects on cell and tissue processes:
- the compound inhibits the reaction [Dexamethasone results in increased filamentous actin], in Osteoclasts, Cells, Cultured (PMID 39393751)
- the compound inhibits the reaction [Dexamethasone results in increased lysosome organization], in Osteoclasts, Cells, Cultured (PMID 39393751)
- the compound inhibits the reaction [[Dexamethasone co-treated with TNFSF11 protein] results in increased osteoclast differentiation], in Bone Marrow, Monocytes, Cells, Cultured (PMID 39393751)
- the compound inhibits the reaction [[[Dexamethasone co-treated with TNFSF11 protein] results in increased osteoclast differentiation] which results in increased abundance of Reactive Oxygen Species], in Bone Marrow, Monocytes, Cells, Cultured, Intracellular Space (PMID 39393751)
- the compound inhibits the reaction [[[Dexamethasone co-treated with TNFSF11 protein] results in increased osteoclast differentiation] which results in increased expression of CTSK mRNA], in Bone Marrow, Monocytes, Cells, Cultured (PMID 39393751)
- the compound inhibits the reaction [[[Dexamethasone co-treated with TNFSF11 protein] results in increased osteoclast differentiation] which results in increased expression of CTSK protein], in Bone Marrow, Monocytes, Cells, Cultured (PMID 39393751)
- the compound inhibits the reaction [[[Dexamethasone co-treated with TNFSF11 protein] results in increased osteoclast differentiation] which results in increased expression of NFATC1 mRNA], in Bone Marrow, Monocytes, Cells, Cultured (PMID 39393751)
- the compound inhibits the reaction [[[Dexamethasone co-treated with TNFSF11 protein] results in increased osteoclast differentiation] which results in increased expression of NFATC1 protein], in Bone Marrow, Monocytes, Cells, Cultured (PMID 39393751)

Compound: Ribostamycin (MeSH D012271)
